Organism: Invertebrate iridescent virus 6 (IIV-6) (Chilo iridescent virus)

Sub-pathway: dUMP from dCTP (dUTP route)
Step 2 of 2: Probable deoxyuridine 5'-triphosphate nucleotidohydrolase, gene IIV6-438L, UniProt Q91F87, EC 3.6.1.23
  dUTP + H2O = dUMP + diphosphate + H(+) [RHEA:10248]

Pathway: dUMP biosynthesis (pyrimidine metabolism) in Invertebrate iridescent virus 6 (IIV-6) (Chilo iridescent virus).
